Relations of Homo sapiens TEX26 in Comparative Toxicogenomics Database, through Pathway Commons

TEX26 is affected by benzo[a]pyrene [PMID 27901495]; paracetamol [PMID 22230336].